EC 2.7.1.71: shikimate kinase (part 1 of 2)

Reaction catalysed:
- shikimate + ATP = 3-phosphoshikimate + ADP + H(+)
Class: Transferases (EC 2.-.-.-) > Transferring phosphorus-containing groups (EC 2.7.-.-) > Phosphotransferases with an alcohol group as acceptor (EC 2.7.1.-)
Rhea reactions: shikimate + ATP = 3-phosphoshikimate + ADP + H(+) (RHEA:13121)
Cofactors recorded on its proteins: Mg(2+) (434), Zn(2+) (61), NAD(+) (2), a divalent metal cation (2)
Pathways recorded on its proteins:
- Metabolic intermediate biosynthesis; chorismate biosynthesis; chorismate from D-erythrose 4-phosphate and phosphoenolpyruvate (771)

Swiss-Prot proteins (525 in 474 organisms):
- Acidothermus cellulolyticus (strain ATCC 43068 / DSM 8971 / 11B): aroK (A0LUH0)
- Acinetobacter baumannii (strain AYE): aroK (B0V8M8)
- Acinetobacter baumannii (strain SDF): aroK (B0VQ33)
- Acinetobacter baylyi (strain ATCC 33305 / BD413 / ADP1): aroK (Q6F7E4)
- Actinobacillus pleuropneumoniae serotype 3 (strain JL03): aroK (B0BSJ7)
- Actinobacillus pleuropneumoniae serotype 5b (strain L20): aroK (A3MYR6)
- Actinobacillus succinogenes (strain ATCC 55618 / DSM 22257 / CCUG 43843 / 130Z): aroK (A6VKZ6)
- Aeromonas hydrophila subsp. hydrophila (strain ATCC 7966 / DSM 30187 / BCRC 13018 / CCUG 14551 / JCM 1027 / KCTC 2358 / NCIMB 9240 / NCTC 8049): aroK (A0KN29)
- Aeromonas salmonicida (strain A449): aroK (A4SK24)
- Aeropyrum pernix (strain ATCC 700893 / DSM 11879 / JCM 9820 / NBRC 100138 / K1): aroK (Q9YEK6)
- Ajellomyces capsulatus (strain G186AR / H82 / ATCC MYA-2454 / RMSCC 2432) (Darling's disease fungus) (Histoplasma capsulatum): HCBG_03893 (C0NL63)
- Ajellomyces capsulatus (strain H143) (Darling's disease fungus) (Histoplasma capsulatum): HCDG_03716 (C6HCG7)
- Ajellomyces dermatitidis (strain ER-3 / ATCC MYA-2586) (Blastomyces dermatitidis): BDCG_01028 (C5G8R4)
- Aliivibrio fischeri (strain ATCC 700601 / ES114) (Vibrio fischeri): aroK (Q5E2F9)
- Aliivibrio fischeri (strain MJ11) (Vibrio fischeri): aroK (B5FBN2)
- Aliivibrio salmonicida (strain LFI1238) (Vibrio salmonicida (strain LFI1238)): aroK (B6EM43)
- Alkaliphilus oremlandii (strain OhILAs) (Clostridium oremlandii (strain OhILAs)): aroK (A8MFK5)
- Alteromonas mediterranea (strain DSM 17117 / CIP 110805 / LMG 28347 / Deep ecotype): aroK (B4S0F6)
- Aquifex aeolicus (strain VF5): aroK (O67925)
- Arabidopsis thaliana (Mouse-ear cress): SK1 (Q9SJ05), SK2 (Q8GY88)
- Archaeoglobus fulgidus (strain ATCC 49558 / DSM 4304 / JCM 9628 / NBRC 100126 / VC-16): aroK (O29730)
- Aromatoleum aromaticum (strain DSM 19018 / LMG 30748 / EbN1) (Azoarcus sp. (strain EbN1)): aroK (Q5P5P2)
- Arthroderma otae (strain ATCC MYA-4605 / CBS 113480) (Microsporum canis): MCYG_04845 (C5FQ73)
- Aspergillus clavatus (strain ATCC 1007 / CBS 513.65 / DSM 816 / NCTC 3887 / NRRL 1 / QM 1276 / 107): aroM (A1CP85)
- Aspergillus fischeri (strain ATCC 1020 / DSM 3700 / CBS 544.65 / FGSC A1164 / JCM 1740 / NRRL 181 / WB 181) (Neosartorya fischeri): aroM (A1D244)
- Aspergillus flavus (strain ATCC 200026 / FGSC A1120 / IAM 13836 / NRRL 3357 / JCM 12722 / SRRC 167): aroM (B8N4Q9)
- Aspergillus fumigatus (strain ATCC MYA-4609 / CBS 101355 / FGSC A1100 / Af293) (Neosartorya fumigata): aroM (Q4WS76)
- Aspergillus fumigatus (strain CBS 144.89 / FGSC A1163 / CEA10) (Neosartorya fumigata): aroM (B0XRM8)
- Aspergillus nidulans (strain FGSC A4 / ATCC 38163 / CBS 112.46 / NRRL 194 / M139) (Emericella nidulans): aromA (P07547)
- Aspergillus oryzae (strain ATCC 42149 / RIB 40) (Yellow koji mold): aroM (Q2UCP6)
- Aspergillus terreus (strain NIH 2624 / FGSC A1156): aroM (Q0D0F3)
- Azobacteroides pseudotrichonymphae genomovar. CFP2: aroK (B6YQJ0)
- Bacillus anthracis (strain A0248): aroK (C3P8E3)
- Bacillus anthracis (strain CDC 684 / NRRL 3495): aroK (C3LKR2)
- Bacillus cereus (strain 03BB102): aroK (C1ERV8)
- Bacillus cereus (strain AH187): aroK (B7HPD4)
- Bacillus cereus (strain AH820): aroK (B7JMV9)
- Bacillus cereus (strain G9842): aroK (B7IXM2)
- Bacillus cereus (strain Q1): aroK (B9IXM6)
- Bacillus cytotoxicus (strain DSM 22905 / CIP 110041 / 391-98 / NVH 391-98): aroK (A7GSP5)
- Bacillus licheniformis (strain ATCC 14580 / DSM 13 / JCM 2505 / CCUG 7422 / NBRC 12200 / NCIMB 9375 / NCTC 10341 / NRRL NRS-1264 / Gibson 46): aroK (Q65NN5)
- Bacillus mycoides (strain KBAB4) (Bacillus weihenstephanensis): aroK (A9VH19)
- Bacillus pumilus (strain SAFR-032): aroK (A8F9S1)
- Bacillus subtilis (strain 168): aroK (P37944)
- Bacteroides fragilis (strain ATCC 25285 / DSM 2151 / CCUG 4856 / JCM 11019 / LMG 10263 / NCTC 9343 / Onslow / VPI 2553 / EN-2): aroK (Q5LIQ7)
- Bacteroides fragilis (strain YCH46): aroK (Q64ZU2)
- Bacteroides thetaiotaomicron (strain ATCC 29148 / DSM 2079 / JCM 5827 / CCUG 10774 / NCTC 10582 / VPI-5482 / E50): aroK (Q8A2B2)
- Bartonella henselae (strain ATCC 49882 / DSM 28221 / CCUG 30454 / Houston 1) (Rochalimaea henselae): aroK (Q6G1N9)
- Bartonella quintana (strain Toulouse) (Rochalimaea quintana): aroK (Q6G1H5)
- Baumannia cicadellinicola subsp. Homalodisca coagulata: aroK (Q1LU61)
- Bifidobacterium longum (strain NCC 2705): aroB (Q8G5X4)
- Blastomyces gilchristii (strain SLH14081) (Blastomyces dermatitidis): BDBG_02999 (C5JKE6)
- Blochmanniella floridana: aroK (Q7VRN2)
- Blochmanniella pennsylvanica (strain BPEN): aroK (Q492A4)
- Bordetella avium (strain 197N): aroK (Q2L1Z2)
- Bordetella bronchiseptica (strain ATCC BAA-588 / NCTC 13252 / RB50) (Alcaligenes bronchisepticus): aroK (Q7WR85)
- Bordetella parapertussis (strain 12822 / ATCC BAA-587 / NCTC 13253): aroK (Q7W2B7)
- Bordetella pertussis (strain Tohama I / ATCC BAA-589 / NCTC 13251): aroK (Q7VT94)
- Bradyrhizobium diazoefficiens (strain JCM 10833 / BCRC 13528 / IAM 13628 / NBRC 14792 / USDA 110): aroK (Q89XW7)
- Brucella abortus (strain 2308): aroK (Q2YR42)
- Brucella abortus (strain S19): aroK (B2S8S9)
- Brucella abortus biovar 1 (strain 9-941): aroK (Q57AM8)
- Brucella canis (strain ATCC 23365 / NCTC 10854 / RM-666): aroK (A9M9B4)
- Brucella melitensis biotype 2 (strain ATCC 23457): aroK (C0RFS0)
- Brucella suis (strain ATCC 23445 / NCTC 10510): aroK (B0CJD1)
- Brucella suis biovar 1 (strain 1330): aroK (Q8FY59)
- Buchnera aphidicola subsp. Acyrthosiphon pisum (strain APS) (Acyrthosiphon pisum symbiotic bacterium): aroK (P57605)
- Buchnera aphidicola subsp. Baizongia pistaciae (strain Bp): aroK (P59488)
- Buchnera aphidicola subsp. Schizaphis graminum (strain Sg): aroK (Q8K938)
- Burkholderia lata (strain ATCC 17760 / DSM 23089 / LMG 22485 / NCIMB 9086 / R18194 / 383): aroK (Q39KC5)
- Burkholderia mallei (strain ATCC 23344): aroK (Q62GA9)
- Burkholderia pseudomallei (strain 1710b): aroK (Q3JMW0)
- Burkholderia pseudomallei (strain K96243): aroK (Q63Q56)
- Burkholderia thailandensis (strain ATCC 700388 / DSM 13276 / CCUG 48851 / CIP 106301 / E264): aroK (Q2SU71)
- Caldanaerobacter subterraneus subsp. tengcongensis (strain DSM 15242 / JCM 11007 / NBRC 100824 / MB4) (Thermoanaerobacter tengcongensis): aroK (Q8RAE8)
- Caldicellulosiruptor bescii (strain ATCC BAA-1888 / DSM 6725 / KCTC 15123 / Z-1320) (Anaerocellum thermophilum): aroK (B9MKD6)
- Caldicellulosiruptor saccharolyticus (strain ATCC 43494 / DSM 8903 / Tp8T 6331): aroK (A4XLN3)
- Candida albicans (strain SC5314 / ATCC MYA-2876) (Yeast): ARO1 (Q5AME2)
- Candida dubliniensis (strain CD36 / ATCC MYA-646 / CBS 7987 / NCPF 3949 / NRRL Y-17841) (Yeast): ARO1 (B9WFG1)
- Candida glabrata (strain ATCC 2001 / BCRC 20586 / JCM 3761 / NBRC 0622 / NRRL Y-65 / CBS 138) (Yeast) (Nakaseomyces glabratus): ARO1 (Q6FIV4)
- Candida tropicalis (strain ATCC MYA-3404 / T1) (Yeast): ARO1 (C5M1X2)
- Caulobacter vibrioides (strain ATCC 19089 / CIP 103742 / CB 15) (Caulobacter crescentus): aroK (Q9A435)
- Caulobacter vibrioides (strain NA1000 / CB15N) (Caulobacter crescentus): aroK (B8H331)
- Cereibacter sphaeroides (strain ATCC 17023 / DSM 158 / JCM 6121 / CCUG 31486 / LMG 2827 / NBRC 12203 / NCIMB 8253 / ATH 2.4.1.) (Rhodobacter sphaeroides): aroK (Q3J2I9)
- Chlamydia muridarum (strain MoPn / Nigg): aroK (Q9PK27)
- Chlamydia pneumoniae (Chlamydophila pneumoniae): aroK (Q9Z6M1)
- Chlamydia trachomatis serovar D (strain ATCC VR-885 / DSM 19411 / UW-3/Cx): aroK (O84372)
- Chlorobaculum parvum (strain DSM 263 / NCIMB 8327) (Chlorobium vibrioforme subsp. thiosulfatophilum): aroK (B3QMM3)
- Chlorobaculum tepidum (strain ATCC 49652 / DSM 12025 / NBRC 103806 / TLS) (Chlorobium tepidum): aroK (Q8KCL0)
- Chlorobium chlorochromatii (strain CaD3): aroK (Q3AR93)
- Chlorobium limicola (strain DSM 245 / NBRC 103803 / 6330): aroK (B3EIT1)
- Chlorobium luteolum (strain DSM 273 / BCRC 81028 / 2530) (Pelodictyon luteolum): aroK (Q3B316)
- Chlorobium phaeobacteroides (strain BS1): aroK (B3EPX3)
- Chlorobium phaeobacteroides (strain DSM 266 / SMG 266 / 2430): aroK (A1BER1)
- Chlorobium phaeovibrioides (strain DSM 265 / 1930) (Prosthecochloris vibrioformis (strain DSM 265)): aroK (A4SFH8)
- Chloroherpeton thalassium (strain ATCC 35110 / GB-78): aroK (B3QSZ9)
- Chromobacterium violaceum (strain ATCC 12472 / DSM 30191 / JCM 1249 / CCUG 213 / NBRC 12614 / NCIMB 9131 / NCTC 9757 / MK): aroK (Q7NZU3)
- Chromohalobacter israelensis (strain ATCC BAA-138 / DSM 3043 / CIP 106854 / NCIMB 13768 / 1H11) (Chromohalobacter salexigens): aroK (Q1QZY3)
- Citrobacter koseri (strain ATCC BAA-895 / CDC 4225-83 / SGSC4696): aroK (A8AQU4)
- Clavispora lusitaniae (strain ATCC 42720) (Yeast) (Candida lusitaniae): ARO1 (C4Y9D5)
- Clostridium beijerinckii (strain ATCC 51743 / NCIMB 8052) (Clostridium acetobutylicum): aroK (A6M250)
- Clostridium botulinum (strain 657 / Type Ba4): aroK (C3KXE0)
- Clostridium botulinum (strain ATCC 19397 / Type A): aroK (A7FUV4)
- Clostridium botulinum (strain Alaska E43 / Type E3): aroK (B2UYK3)
- Clostridium botulinum (strain Eklund 17B / Type B): aroK (B2TQ47)
- Clostridium botulinum (strain Hall / ATCC 3502 / NCTC 13319 / Type A): aroK (A5I323)
- Clostridium botulinum (strain Kyoto / Type A2): aroK (C1FPC6)
- Clostridium botulinum (strain Langeland / NCTC 10281 / Type F): aroK (A7GEL1)
- Clostridium botulinum (strain Loch Maree / Type A3): aroK (B1KT67)
- Clostridium botulinum (strain Okra / Type B1): aroK (B1IMQ2)
- Coccidioides posadasii (strain C735) (Valley fever fungus): CPC735_008210 (C5PA86)
- Colwellia psychrerythraea (strain 34H / ATCC BAA-681) (Vibrio psychroerythus): aroK (Q489N4)
- Coprinopsis cinerea (strain Okayama-7 / 130 / ATCC MYA-4618 / FGSC 9003) (Inky cap fungus) (Hormographiella aspergillata): CC1G_09809 (A8NMB4)
- Corynebacterium diphtheriae (strain ATCC 700971 / NCTC 13129 / Biotype gravis): aroK (Q6NH03)
- Corynebacterium efficiens (strain DSM 44549 / YS-314 / AJ 12310 / JCM 11189 / NBRC 100395): aroK (Q8FT30)
- Corynebacterium glutamicum (strain ATCC 13032 / DSM 20300 / JCM 1318 / BCRC 11384 / CCUG 27702 / LMG 3730 / NBRC 12168 / NCIMB 10025 / NRRL B-2784 / 534): aroK (Q9X5D1)
- Corynebacterium jeikeium (strain K411): aroK (Q4JVG1)
- Coxiella burnetii (strain CbuG_Q212) (Coxiella burnetii (strain Q212)): aroK (B6J3I0)
- Coxiella burnetii (strain CbuK_Q154) (Coxiella burnetii (strain Q154)): aroK (B6J4A3)
- Coxiella burnetii (strain Dugway 5J108-111): aroK (A9KBB0)
- Coxiella burnetii (strain RSA 331 / Henzerling II): aroK (A9NB80)
- Coxiella burnetii (strain RSA 493 / Nine Mile phase I): aroK (Q83AJ3)
- Cronobacter sakazakii (strain ATCC BAA-894) (Enterobacter sakazakii): aroL (A7MLV5)
- Cryptococcus deneoformans (strain B-3501A) (Cryptococcus neoformans var. neoformans serotype D): CNBB3730 (P0CM23)
- Cryptococcus deneoformans (strain JEC21 / ATCC MYA-565) (Cryptococcus neoformans var. neoformans serotype D): CNB01990 (P0CM22)
- Cupriavidus pinatubonensis (strain JMP 134 / LMG 1197) (Cupriavidus necator (strain JMP 134)): aroK (Q46WJ3)
- Dechloromonas aromatica (strain RCB): aroK (Q47JK7)
- Dehalococcoides mccartyi (strain ATCC BAA-2100 / JCM 16839 / KCTC 5957 / BAV1): aroK (A5FRZ4)
- Dehalococcoides mccartyi (strain ATCC BAA-2266 / KCTC 15142 / 195) (Dehalococcoides ethenogenes (strain 195)): aroK (Q3Z991)
- Dehalococcoides mccartyi (strain CBDB1): aroK (Q3ZZK9)
- Deinococcus radiodurans (strain ATCC 13939 / DSM 20539 / JCM 16871 / CCUG 27074 / LMG 4051 / NBRC 15346 / NCIMB 9279 / VKM B-1422 / R1): aroK (Q9RW93)
- Desulforudis audaxviator (strain MP104C): aroK (B1I3D6)
- Dickeya chrysanthemi (Pectobacterium chrysanthemi) (Erwinia chrysanthemi): aroL (P10880)
- Dictyoglomus turgidum (strain DSM 6724 / Z-1310): aroK (B8E0Z4)
- Enterobacter sp. (strain 638): aroK (A4WFH8), aroL (A4W763)
- Enterococcus faecalis (strain ATCC 700802 / V583): aroK (Q834S1)
- Eremothecium gossypii (strain ATCC 10895 / CBS 109.51 / FGSC 9923 / NRRL Y-1056) (Yeast) (Ashbya gossypii): ARO1 (Q74ZZ1)
- Erwinia tasmaniensis (strain DSM 17950 / CFBP 7177 / CIP 109463 / NCPPB 4357 / Et1/99): aroK (B2VJW8), aroL (B2VIT0)
- Escherichia coli (strain 55989 / EAEC): aroL (B7L543)
- Escherichia coli (strain ATCC 8739 / DSM 1576 / NBRC 3972 / NCIMB 8545 / WDCM 00012 / Crooks): aroK (B1IP75), aroL (B1J060)
- Escherichia coli (strain K12 / DH10B): aroK (B1X737), aroL (B1XEX7)
- Escherichia coli (strain K12 / MC4100 / BW2952): aroL (C4ZTE7)
- Escherichia coli (strain K12): aroK (P0A6D7), aroL (P0A6E1)
- Escherichia coli (strain SE11): aroL (B6HZI8)
- Escherichia coli (strain SMS-3-5 / SECEC): aroL (B1LIS2)
- Escherichia coli (strain UTI89 / UPEC): aroL (Q1RFF6)
- Escherichia coli O127:H6 (strain E2348/69 / EPEC): aroL (B7UJL2)
- Escherichia coli O139:H28 (strain E24377A / ETEC): aroK (A7ZSR5), aroL (A7ZID7)
- Escherichia coli O157:H7: aroK (P0A6D9), aroL (P0A6E3)
- Escherichia coli O157:H7 (strain EC4115 / EHEC): aroL (B5Z2U0)
- Escherichia coli O17:K52:H18 (strain UMN026 / ExPEC): aroK (B7NDZ4), aroL (B7N8U0)
- Escherichia coli O1:K1 / APEC: aroL (A1A860)
- Escherichia coli O45:K1 (strain S88 / ExPEC): aroK (B7MD01), aroL (B7MD47)
- Escherichia coli O6:H1 (strain CFT073 / ATCC 700928 / UPEC): aroK (P0A6D8), aroL (P0A6E2)
- Escherichia coli O6:K15:H31 (strain 536 / UPEC): aroL (Q0TKQ3)
- Escherichia coli O7:K1 (strain IAI39 / ExPEC): aroK (B7NMF3), aroL (B7NJB4)
- Escherichia coli O8 (strain IAI1): aroK (B7M1U2), aroL (B7M333)
- Escherichia coli O81 (strain ED1a): aroL (B7MPE9)
- Escherichia coli O9:H4 (strain HS): aroK (A8A5J7), aroL (A7ZX38)
- Escherichia fergusonii (strain ATCC 35469 / DSM 13698 / CCUG 18766 / IAM 14443 / JCM 21226 / LMG 7866 / NBRC 102419 / NCTC 12128 / CDC 0568-73): aroK (B7LS91), aroL (B7LMJ7)
- Flavobacterium johnsoniae (strain ATCC 17061 / DSM 2064 / JCM 8514 / BCRC 14874 / CCUG 350202 / NBRC 14942 / NCIMB 11054 / UW101) (Cytophaga johnsonae): aroK (A5FNY2)
- Flavobacterium psychrophilum (strain ATCC 49511 / DSM 21280 / CIP 103535 / JIP02/86): aroK (A6GZJ6)
- Francisella philomiragia subsp. philomiragia (strain ATCC 25017 / CCUG 19701 / FSC 153 / O#319-036): aroK (B0TXQ6)
- Francisella tularensis subsp. holarctica (strain FTNF002-00 / FTA): aroK (A7NBG9)
- Francisella tularensis subsp. holarctica (strain LVS): aroK (Q2A419)
- Francisella tularensis subsp. holarctica (strain OSU18): aroK (Q0BMF5)
- Francisella tularensis subsp. mediasiatica (strain FSC147): aroK (B2SGC8)
- Francisella tularensis subsp. novicida (strain ATCC 15482 / CCUG 33449 / U112): aroK (A0Q707)
- Francisella tularensis subsp. tularensis (strain FSC 198): aroK (Q14H72)
- Francisella tularensis subsp. tularensis (strain SCHU S4 / Schu 4): aroK (Q5NFS0)
- Francisella tularensis subsp. tularensis (strain WY96-3418): aroK (A4IYJ0)
- Frankia casuarinae (strain DSM 45818 / CECT 9043 / HFP020203 / CcI3): aroK (Q2J827)
- Fusarium vanettenii (strain ATCC MYA-4622 / CBS 123669 / FGSC 9596 / NRRL 45880 / 77-13-4) (Fusarium solani subsp. pisi): NECHADRAFT_47780 (C7YZ74)
- Fusobacterium nucleatum subsp. nucleatum (strain ATCC 25586 / DSM 15643 / BCRC 10681 / CIP 101130 / JCM 8532 / KCTC 2640 / LMG 13131 / VPI 4355): aroK (Q8RF94)
- Geobacillus kaustophilus (strain HTA426): aroK (Q5KY95)
- Geobacillus thermodenitrificans (strain NG80-2): aroK (A4IPN9)
- Geobacter metallireducens (strain ATCC 53774 / DSM 7210 / GS-15): aroK (Q39X05)
- Geobacter sulfurreducens (strain ATCC 51573 / DSM 12127 / PCA): aroK (Q74BL5)
- Gloeobacter violaceus (strain ATCC 29082 / PCC 7421): aroK (Q7NH27)
- Haemophilus ducreyi (strain 35000HP / ATCC 700724): aroK (Q7VNR4)
- Haemophilus influenzae (strain 86-028NP): aroK (Q4QNY3)
- Haemophilus influenzae (strain ATCC 51907 / DSM 11121 / KW20 / Rd): aroK (P43880)
- Haemophilus influenzae (strain PittEE): aroK (A5UAU9)
- Haemophilus influenzae (strain PittGG): aroK (A5UG09)
- Hahella chejuensis (strain KCTC 2396): aroK (Q2S9Q5)
- Halalkalibacterium halodurans (strain ATCC BAA-125 / DSM 18197 / FERM 7344 / JCM 9153 / C-125) (Bacillus halodurans): aroK (Q9KFH9)
- Halobacterium salinarum (strain ATCC 29341 / DSM 671 / R1): aroK (B0R569)
- Halobacterium salinarum (strain ATCC 700922 / JCM 11081 / NRC-1) (Halobacterium halobium): aroK (Q9HQB0)
- Halorhodospira halophila (strain DSM 244 / SL1) (Ectothiorhodospira halophila (strain DSM 244 / SL1)): aroK (A1WZB0)
- Hamiltonella defensa subsp. Acyrthosiphon pisum (strain 5AT): aroK (C4K6R0)
- Helicobacter acinonychis (strain Sheeba): aroK (Q17YU7)
- Helicobacter hepaticus (strain ATCC 51449 / 3B1): aroK (Q7VIH7)
- Helicobacter pylori (strain ATCC 700392 / 26695) (Campylobacter pylori): aroK (P56073)
- Helicobacter pylori (strain DSM 105292 / G27): aroK (B5Z9T2)
- Helicobacter pylori (strain HPAG1): aroK (Q1CV00)
- Helicobacter pylori (strain J99 / ATCC 700824) (Campylobacter pylori J99): aroK (Q9ZMS3)
- Helicobacter pylori (strain P12): aroK (B6JPQ5)
- Helicobacter pylori (strain Shi470): aroK (B2URY7)
- Histophilus somni (strain 2336) (Haemophilus somnus): aroK (B0UTE7)
- Histoplasma mississippiense (Darling's disease fungus): HCAG_06699 (A6R8Q8)
- Hydrogenovibrio crunogenus (strain DSM 25203 / XCL-2) (Thiomicrospira crunogena): aroK (Q31DP8)
- Idiomarina loihiensis (strain ATCC BAA-735 / DSM 15497 / L2-TR): aroK (Q5QV48)
- Kluyveromyces lactis (strain ATCC 8585 / CBS 2359 / DSM 70799 / NBRC 1267 / NRRL Y-1140 / WM37) (Yeast) (Candida sphaerica): ARO1 (Q6CJC4)
- Komagataella phaffii (strain GS115 / ATCC 20864) (Yeast) (Pichia pastoris): ARO1 (C4R4R8)
- Laccaria bicolor (strain S238N-H82 / ATCC MYA-4686) (Bicoloured deceiver) (Laccaria laccata var. bicolor): LACBIDRAFT_233717 (B0D6H2)
- Lachancea thermotolerans (strain ATCC 56472 / CBS 6340 / NRRL Y-8284) (Yeast) (Kluyveromyces thermotolerans): ARO1 (C5DN02)
- Lactococcus lactis subsp. cremoris (strain MG1363): aroK (P43906)
- Lactococcus lactis subsp. cremoris (strain SK11): aroK (Q02XD2)
- Lactococcus lactis subsp. lactis (strain IL1403) (Streptococcus lactis): aroK (Q9CEU1)
- Legionella pneumophila (strain Corby): aroK (A5IFY0)
- Legionella pneumophila (strain Lens): aroK (Q5WXX6)
- Legionella pneumophila (strain Paris): aroK (Q5X6H1)
- Legionella pneumophila subsp. pneumophila (strain Philadelphia 1 / ATCC 33152 / DSM 7513): aroK (Q5ZX01)
- Leptospira biflexa serovar Patoc (strain Patoc 1 / ATCC 23582 / Paris): aroK (B0STS6)
- Leptospira biflexa serovar Patoc (strain Patoc 1 / Ames): aroK (B0SI62)
- Leptospira borgpetersenii serovar Hardjo-bovis (strain JB197): aroK (Q04NM2)
- Leptospira borgpetersenii serovar Hardjo-bovis (strain L550): aroK (Q04WV5)
- Limosilactobacillus fermentum (strain NBRC 3956 / LMG 18251) (Lactobacillus fermentum): aroK (B2GCQ8)
- Lodderomyces elongisporus (strain ATCC 11503 / CBS 2605 / JCM 1781 / NBRC 1676 / NRRL YB-4239) (Yeast) (Saccharomyces elongisporus): ARO1-1 (A5H2Q8), ARO1-2 (A5H2P4)
- Macrococcoides caseolyticum (strain JCSC5402) (Macrococcus caseolyticus): aroK (B9E6S1)
- Malassezia globosa (strain ATCC MYA-4612 / CBS 7966) (Dandruff-associated fungus): MGL_3989 (A8QCB2)
- Mannheimia succiniciproducens (strain KCTC 0769BP / MBEL55E): aroK (Q65R34)
- Marinomonas sp. (strain MWYL1): aroK (A6W2T4)
- Mesorhizobium japonicum (strain LMG 29417 / CECT 9101 / MAFF 303099) (Mesorhizobium loti (strain MAFF 303099)): aroK (Q98FY0)
- Methanobrevibacter smithii (strain ATCC 35061 / DSM 861 / OCM 144 / PS): aroK (A5ULG2)
- Methanocaldococcus jannaschii (strain ATCC 43067 / DSM 2661 / JAL-1 / JCM 10045 / NBRC 100440) (Methanococcus jannaschii): aroK (Q58835)
- Methanocella arvoryzae (strain DSM 22066 / NBRC 105507 / MRE50): aroK (Q0W4U0)
- Methanococcoides burtonii (strain DSM 6242 / NBRC 107633 / OCM 468 / ACE-M): aroK (Q12XK2)
